RHEA:75631: plasmodiophorol B + H2O = plasmodiophorol C

Left side:
- plasmodiophorol B [plasmodiophorol B(1−)]: CHEBI:194367; formula C18H29O4, charge -1; SMILES CC[C@@H]1O[C@@H]2[C@@H](/C=C\CCCCCCCC(=O)[O-])[C@H]1C[C@H]2O
- H2O [water]: CHEBI:15377; formula H2O, charge 0; SMILES O
Right side:
- plasmodiophorol C [plasmodiophorol C(1−)]: CHEBI:194368; formula C18H31O5, charge -1; SMILES CC[C@H](O)[C@@H]1C[C@@H](O)[C@H](O)[C@H]1/C=C\CCCCCCCC(=O)[O-]
Reaction SMILES (left to right): [H][C@]12C[C@@H](O)[C@H](O[C@H]1CC)[C@H]2/C=C\CCCCCCCC(=O)[O-].[H]O[H]>>[H][C@@]1([C@@H](O)CC)C[C@@H](O)[C@H](O)[C@H]1/C=C\CCCCCCCC(=O)[O-]
Status: approved, chemically balanced.

Literature: PMID:35835431, PMID:34450267
